ISM1-AS1 (Homo sapiens): relations recorded in Comparative Toxicogenomics Database

ISM1-AS1 is affected by benzo[e]pyrene [PMID 30157460]; methapyrilene [PMID 30157460]; propofol [PMID 35238236].